Pathway figure: Scheme to explain how CP-AMPARs may trigger LTP2
Paper: The Role of Calcium-Permeable AMPARs in Long-Term Potentiation at Principal Neurons in the Rodent Hippocampus. Pojeong Park, et al. Front Synaptic Neurosci. 2018;10:42. PMC6262052, F4

Caption: A scheme to explain how CP-AMPARs may trigger LTP2. (A) Baseline conditions. The synaptic complement comprises NMDARs (predominantly GluN1/GluN2A/GluN2B) and calcium impermeable (CI)-AMPARs (note only one of each receptor type is shown for simplicity). (B,C) The first TBS (or cTBS, cHFS, etc.) induces LTP1 via activation of CaMKII and involves the synaptic insertion of additional CI-AMPARs. (D) The first TBS also drives CP-AMPARs into the perisynaptic plasma membrane, via a pathway involving protein kinase A (PKA). (E) Additional TBS activates NMDARs to drive CP-AMPARs from the perisynaptic to the synaptic membrane. (F) Baseline stimulation leads to Ca2+ entry via CP-AMPARs, which triggers de novo protein synthesis (via PI3K and MAPK). (G) Consequently, what follows is spine growth and the incorporation of additional CI-AMPARs. CP-AMPARs are removed from the synapse around the same time.
